Reaction: 1 2 Diacylglycerol L major (MNXM1091587) + 8 Alpha Linoyl CoA n C1839 12 15CoA (MNXM1092551) + 8 Gamma Linoyl CoA n C1836 9 12CoA (MNXM1093045) + 29 Linoleoyl CoA n C1829 12CoA (MNXM1093275) + 33 Oleoyl CoA n C1819CoA (MNXM1093493) + 3 tetradecanoyl-CoA (MNXM1104283) + 9 hexadecanoyl-CoA (MNXM1106160) + 10 Stearyl CoA n C180CoA (MNXM733343) = Triglyceride L major (MNXM1094307) + 100 CoA (MNXM727276)
Not balanced or not checked.
Compounds:
- 1 2 Diacylglycerol L major (MNXM1091587; biggM:12dgr_LM)
- Alpha Linoyl CoA n C1839 12 15CoA (MNXM1092551; biggM:alincoa)
- Gamma Linoyl CoA n C1836 9 12CoA (MNXM1093045; biggM:glincoa)
- Linoleoyl CoA n C1829 12CoA (MNXM1093275; biggM:lincoa)
- Oleoyl CoA n C1819CoA (MNXM1093493; biggM:olcoa)
- tetradecanoyl-CoA (MNXM1104283; chebi:57385), C35H58N7O17P3S, charge -4, SMILES CCCCCCCCCCCCCC(=O)SCCNC(=O)CCNC(=O)[C@H](O)C(C)(C)COP(=O)([O-])OP(=O)([O-])OC[C@H]1O[C@@H](N2C=NC3=C2N=CN=C3N)[C@H](O)[C@@H]1OP(=O)([O-])[O-]
- hexadecanoyl-CoA (MNXM1106160; chebi:57379), C37H62N7O17P3S, charge -4, SMILES CCCCCCCCCCCCCCCC(=O)SCCNC(=O)CCNC(=O)[C@H](O)C(C)(C)COP(=O)([O-])OP(=O)([O-])OC[C@H]1O[C@@H](N2C=NC3=C2N=CN=C3N)[C@H](O)[C@@H]1OP(=O)([O-])[O-]
- Stearyl CoA n C180CoA (MNXM733343; biggM:strcoa)
- Triglyceride L major (MNXM1094307; biggM:triglyc_LM)
- CoA (MNXM727276; chebi:57287), C21H32N7O16P3S, charge -4, SMILES CC(C)(COP(=O)([O-])OP(=O)([O-])OC[C@H]1O[C@@H](N2C=NC3=C2N=CN=C3N)[C@H](O)[C@@H]1OP(=O)([O-])[O-])[C@@H](O)C(=O)NCCC(=O)NCCS

The same reaction in each source database:
- BiGG: Coenzyme A + 0.01 Triglyceride  L major  C5610H9986O600 = 0.09 Palmitoyl-CoA (n-C16:0CoA) + 0.03 Tetradecanoyl-CoA (n-C14:0CoA) + 0.1 Stearyl CoA  n C180CoA  C39H66N7O17P3S + 0.08 Gamma Linoyl CoA  n C1836 9 12CoA  C39H60N7O17P3S + 0.08 Alpha Linoyl CoA  n C1839 12 15CoA  C39H60N7O17P3S + 0.33 Oleoyl CoA  n C1819CoA  C39H64N7O17P3S + 0.29 Linoleoyl CoA  n C1829 12CoA  C39H62N7O17P3S + 0.01 1 2 Diacylglycerol  L major  C3840H6924O500

Names: Phospholipid:1,2-diacyl-sn-glycerol O-acyltransferase

Source identifiers: BiGG DAGAT_LM
MetaNetX MNXR155565
